Organism: Homo sapiens

Regulation collected from pathway and interaction resources:
1. DIABLO (Diablo IAP-binding mitochondrial protein) inhibits [this gene product] [BioGRID, Cui2007, HINT, HPRD, IntAct, Lit-BM-17, SPIKE, Wang; PMID 26412467, 11801603, 12620238, 12846571, 15485396, 16729033, 22902369, 33961781, 26186194, 17145710]
2. BIRC6+RPS27A complex activates [this gene product] [SIGNOR; PMID 34199813]
3. BIRC6+UBA52 complex activates [this gene product] [SIGNOR; PMID 34199813]
4. BIRC6+UBB complex activates [this gene product] [SIGNOR; PMID 34199813]
5. BIRC6+UBC complex activates [this gene product] [SIGNOR; PMID 34199813]
6. RPS27A+UBE2A complex activates [this gene product] [SIGNOR; PMID 34199813]
7. RPS27A+UBE2B complex activates [this gene product] [SIGNOR; PMID 34199813]
8. RPS27A+UBE2C complex activates [this gene product] [SIGNOR; PMID 34199813]
9. RPS27A+UBE2D1 complex activates [this gene product] [SIGNOR; PMID 34199813]
10. RPS27A+UBE2D2 complex activates [this gene product] [SIGNOR; PMID 34199813]
11. RPS27A+UBE2D3 complex activates [this gene product] [SIGNOR; PMID 34199813]
12. RPS27A+UBE2D4 complex activates [this gene product] [SIGNOR; PMID 34199813]
13. RPS27A+UBE2E1 complex activates [this gene product] [SIGNOR; PMID 34199813]
14. RPS27A+UBE2E2 complex activates [this gene product] [SIGNOR; PMID 34199813]
15. RPS27A+UBE2E3 complex activates [this gene product] [SIGNOR; PMID 34199813]
16. RPS27A+UBE2G1 complex activates [this gene product] [SIGNOR; PMID 34199813]
17. RPS27A+UBE2G2 complex activates [this gene product] [SIGNOR; PMID 34199813]
18. RPS27A+UBE2H complex activates [this gene product] [SIGNOR; PMID 34199813]
19. RPS27A+UBE2I complex activates [this gene product] [SIGNOR; PMID 34199813]
20. RPS27A+UBE2J1 complex activates [this gene product] [SIGNOR; PMID 34199813]
21. RPS27A+UBE2J2 complex activates [this gene product] [SIGNOR; PMID 34199813]
22. RPS27A+UBE2K complex activates [this gene product] [SIGNOR; PMID 34199813]
23. RPS27A+UBE2L3 complex activates [this gene product] [SIGNOR; PMID 34199813]
24. RPS27A+UBE2L5 complex activates [this gene product] [SIGNOR; PMID 34199813]
25. RPS27A+UBE2L6 complex activates [this gene product] [SIGNOR; PMID 34199813]
26. RPS27A+UBE2M complex activates [this gene product] [SIGNOR; PMID 34199813]
27. RPS27A+UBE2N complex activates [this gene product] [SIGNOR; PMID 34199813]
28. RPS27A+UBE2NL complex activates [this gene product] [SIGNOR; PMID 34199813]
29. RPS27A+UBE2Q1 complex activates [this gene product] [SIGNOR; PMID 34199813]
30. RPS27A+UBE2Q2 complex activates [this gene product] [SIGNOR; PMID 34199813]
31. RPS27A+UBE2R2 complex activates [this gene product] [SIGNOR; PMID 34199813]
32. RPS27A+UBE2S complex activates [this gene product] [SIGNOR; PMID 34199813]
33. RPS27A+UBE2T complex activates [this gene product] [SIGNOR; PMID 34199813]
34. RPS27A+UBE2U complex activates [this gene product] [SIGNOR; PMID 34199813]
35. RPS27A+UBE2V1 complex activates [this gene product] [SIGNOR; PMID 34199813]
36. RPS27A+UBE2V2 complex activates [this gene product] [SIGNOR; PMID 34199813]
37. RPS27A+UBE2W complex activates [this gene product] [SIGNOR; PMID 34199813]
38. RPS27A+UBE2Z complex activates [this gene product] [SIGNOR; PMID 34199813]
39. UBA52+UBE2A complex activates [this gene product] [SIGNOR; PMID 34199813]
40. UBA52+UBE2B complex activates [this gene product] [SIGNOR; PMID 34199813]
41. UBA52+UBE2C complex activates [this gene product] [SIGNOR; PMID 34199813]
42. UBA52+UBE2D1 complex activates [this gene product] [SIGNOR; PMID 34199813]
43. UBA52+UBE2D2 complex activates [this gene product] [SIGNOR; PMID 34199813]
44. UBA52+UBE2D3 complex activates [this gene product] [SIGNOR; PMID 34199813]
45. UBA52+UBE2D4 complex activates [this gene product] [SIGNOR; PMID 34199813]
46. UBA52+UBE2E1 complex activates [this gene product] [SIGNOR; PMID 34199813]
47. UBA52+UBE2E2 complex activates [this gene product] [SIGNOR; PMID 34199813]
48. UBA52+UBE2E3 complex activates [this gene product] [SIGNOR; PMID 34199813]
49. UBA52+UBE2G1 complex activates [this gene product] [SIGNOR; PMID 34199813]
50. UBA52+UBE2G2 complex activates [this gene product] [SIGNOR; PMID 34199813]
51. UBA52+UBE2H complex activates [this gene product] [SIGNOR; PMID 34199813]
52. UBA52+UBE2I complex activates [this gene product] [SIGNOR; PMID 34199813]
53. UBA52+UBE2J1 complex activates [this gene product] [SIGNOR; PMID 34199813]
54. UBA52+UBE2J2 complex activates [this gene product] [SIGNOR; PMID 34199813]
55. UBA52+UBE2K complex activates [this gene product] [SIGNOR; PMID 34199813]
56. UBA52+UBE2L3 complex activates [this gene product] [SIGNOR; PMID 34199813]
57. UBA52+UBE2L5 complex activates [this gene product] [SIGNOR; PMID 34199813]
58. UBA52+UBE2L6 complex activates [this gene product] [SIGNOR; PMID 34199813]
59. UBA52+UBE2M complex activates [this gene product] [SIGNOR; PMID 34199813]
60. UBA52+UBE2N complex activates [this gene product] [SIGNOR; PMID 34199813]
61. UBA52+UBE2NL complex activates [this gene product] [SIGNOR; PMID 34199813]
62. UBA52+UBE2Q1 complex activates [this gene product] [SIGNOR; PMID 34199813]
63. UBA52+UBE2Q2 complex activates [this gene product] [SIGNOR; PMID 34199813]
64. UBA52+UBE2R2 complex activates [this gene product] [SIGNOR; PMID 34199813]
65. UBA52+UBE2S complex activates [this gene product] [SIGNOR; PMID 34199813]
66. UBA52+UBE2T complex activates [this gene product] [SIGNOR; PMID 34199813]
67. UBA52+UBE2U complex activates [this gene product] [SIGNOR; PMID 34199813]
68. UBA52+UBE2V1 complex activates [this gene product] [SIGNOR; PMID 34199813]
69. UBA52+UBE2V2 complex activates [this gene product] [SIGNOR; PMID 34199813]
70. UBA52+UBE2W complex activates [this gene product] [SIGNOR; PMID 34199813]
71. UBA52+UBE2Z complex activates [this gene product] [SIGNOR; PMID 34199813]
72. UBB+UBE2A complex activates [this gene product] [SIGNOR; PMID 34199813]
73. UBB+UBE2B complex activates [this gene product] [SIGNOR; PMID 34199813]
74. UBB+UBE2C complex activates [this gene product] [SIGNOR; PMID 34199813]
75. UBB+UBE2D1 complex activates [this gene product] [SIGNOR; PMID 34199813]
76. UBB+UBE2D2 complex activates [this gene product] [SIGNOR; PMID 34199813]
77. UBB+UBE2D3 complex activates [this gene product] [SIGNOR; PMID 34199813]
78. UBB+UBE2D4 complex activates [this gene product] [SIGNOR; PMID 34199813]
79. UBB+UBE2E1 complex activates [this gene product] [SIGNOR; PMID 34199813]
80. UBB+UBE2E2 complex activates [this gene product] [SIGNOR; PMID 34199813]
81. UBB+UBE2E3 complex activates [this gene product] [SIGNOR; PMID 34199813]
82. UBB+UBE2G1 complex activates [this gene product] [SIGNOR; PMID 34199813]
83. UBB+UBE2G2 complex activates [this gene product] [SIGNOR; PMID 34199813]
84. UBB+UBE2H complex activates [this gene product] [SIGNOR; PMID 34199813]
85. UBB+UBE2I complex activates [this gene product] [SIGNOR; PMID 34199813]
86. UBB+UBE2J1 complex activates [this gene product] [SIGNOR; PMID 34199813]
87. UBB+UBE2J2 complex activates [this gene product] [SIGNOR; PMID 34199813]
88. UBB+UBE2K complex activates [this gene product] [SIGNOR; PMID 34199813]
89. UBB+UBE2L3 complex activates [this gene product] [SIGNOR; PMID 34199813]
90. UBB+UBE2L5 complex activates [this gene product] [SIGNOR; PMID 34199813]
91. UBB+UBE2L6 complex activates [this gene product] [SIGNOR; PMID 34199813]
92. UBB+UBE2M complex activates [this gene product] [SIGNOR; PMID 34199813]
93. UBB+UBE2N complex activates [this gene product] [SIGNOR; PMID 34199813]
94. UBB+UBE2NL complex activates [this gene product] [SIGNOR; PMID 34199813]
95. UBB+UBE2Q1 complex activates [this gene product] [SIGNOR; PMID 34199813]
96. UBB+UBE2Q2 complex activates [this gene product] [SIGNOR; PMID 34199813]
97. UBB+UBE2R2 complex activates [this gene product] [SIGNOR; PMID 34199813]
98. UBB+UBE2S complex activates [this gene product] [SIGNOR; PMID 34199813]
99. UBB+UBE2T complex activates [this gene product] [SIGNOR; PMID 34199813]
100. UBB+UBE2U complex activates [this gene product] [SIGNOR; PMID 34199813]
101. UBB+UBE2V1 complex activates [this gene product] [SIGNOR; PMID 34199813]
102. UBB+UBE2V2 complex activates [this gene product] [SIGNOR; PMID 34199813]
103. UBB+UBE2W complex activates [this gene product] [SIGNOR; PMID 34199813]
104. UBB+UBE2Z complex activates [this gene product] [SIGNOR; PMID 34199813]
105. UBC+UBE2A complex activates [this gene product] [SIGNOR; PMID 34199813]
106. UBC+UBE2B complex activates [this gene product] [SIGNOR; PMID 34199813]
107. UBC+UBE2C complex activates [this gene product] [SIGNOR; PMID 34199813]
108. UBC+UBE2D1 complex activates [this gene product] [SIGNOR; PMID 34199813]
109. UBC+UBE2D2 complex activates [this gene product] [SIGNOR; PMID 34199813]
110. UBC+UBE2D3 complex activates [this gene product] [SIGNOR; PMID 34199813]
111. UBC+UBE2D4 complex activates [this gene product] [SIGNOR; PMID 34199813]
112. UBC+UBE2E1 complex activates [this gene product] [SIGNOR; PMID 34199813]
113. UBC+UBE2E2 complex activates [this gene product] [SIGNOR; PMID 34199813]
114. UBC+UBE2E3 complex activates [this gene product] [SIGNOR; PMID 34199813]
115. UBC+UBE2G1 complex activates [this gene product] [SIGNOR; PMID 34199813]
116. UBC+UBE2G2 complex activates [this gene product] [SIGNOR; PMID 34199813]
117. UBC+UBE2H complex activates [this gene product] [SIGNOR; PMID 34199813]
118. UBC+UBE2I complex activates [this gene product] [SIGNOR; PMID 34199813]
119. UBC+UBE2J1 complex activates [this gene product] [SIGNOR; PMID 34199813]
120. UBC+UBE2J2 complex activates [this gene product] [SIGNOR; PMID 34199813]
121. UBC+UBE2K complex activates [this gene product] [SIGNOR; PMID 34199813]
122. UBC+UBE2L3 complex activates [this gene product] [SIGNOR; PMID 34199813]
123. UBC+UBE2L5 complex activates [this gene product] [SIGNOR; PMID 34199813]
124. UBC+UBE2L6 complex activates [this gene product] [SIGNOR; PMID 34199813]
125. UBC+UBE2M complex activates [this gene product] [SIGNOR; PMID 34199813]
126. UBC+UBE2N complex activates [this gene product] [SIGNOR; PMID 34199813]
127. UBC+UBE2NL complex activates [this gene product] [SIGNOR; PMID 34199813]
128. UBC+UBE2Q1 complex activates [this gene product] [SIGNOR; PMID 34199813]
129. UBC+UBE2Q2 complex activates [this gene product] [SIGNOR; PMID 34199813]
130. UBC+UBE2R2 complex activates [this gene product] [SIGNOR; PMID 34199813]
131. UBC+UBE2S complex activates [this gene product] [SIGNOR; PMID 34199813]
132. UBC+UBE2T complex activates [this gene product] [SIGNOR; PMID 34199813]
133. UBC+UBE2U complex activates [this gene product] [SIGNOR; PMID 34199813]
134. UBC+UBE2V1 complex activates [this gene product] [SIGNOR; PMID 34199813]
135. UBC+UBE2V2 complex activates [this gene product] [SIGNOR; PMID 34199813]
136. UBC+UBE2W complex activates [this gene product] [SIGNOR; PMID 34199813]
137. UBC+UBE2Z complex activates [this gene product] [SIGNOR; PMID 34199813]
138. MITF (Microphthalmia-associated transcription factor) induces transcription of [this gene product] [DoRothEA-A, ExTRI, HTRI, HTRIdb, PAZAR, TFactS, TRRUST, DoRothEA confidence A; PMID 18451137, 19067971, 1999537, 23480510]
139. CTNNB1 (Catenin beta-1) induces transcription of [this gene product] [TFactS; PMID 17660948]
140. hsa-miR-198 targets the mRNA of [this gene product] [miRTarBase; PMID 23069480]
141. Binding partners, no direction known: BIRC2 [HINT, InnateDB, IntAct, Lit-BM-17; PMID 21113135, 33961781, 25416956, 31515488, 22711539, 26186194]; [this gene product] [DIP, HINT, Lit-BM-17; PMID 22902369, 12846571, 15485396, 17168540, 19228017, 20189383, 21113135]; DDX6 [HuRI, IntAct; PMID 25416956, 31515488, 32296183]; HTRA2 [HINT, HPRD, IntAct, Lit-BM-17, SPIKE; PMID 11801603, 33961781, 26186194, 17145710]; POLR1C [HuRI, IntAct; PMID 25416956, 32296183]; TLE5 [HuRI, InnateDB, IntAct; PMID 25416956, 31515488]; UBE2D2 [HINT, Lit-BM-17; PMID 16729033, 21113135, 22902369]; XAF1 [HuRI, InnateDB; PMID 17613533]

Intercellular roles and location: intracellular, receptor

Target: BIRC7
Identifier: Q96CA5
Protein name: Baculoviral IAP repeat-containing protein 7